MSN
Organism: Homo sapiens
Identifier: P26038
Protein name: Moesin

Regulation collected from pathway and interaction resources:
- LRRK2 (Leucine-rich repeat serine/threonine-protein kinase 2) activates MSN [HINT, HPRD, IntAct, PhosphoSite, REACH, SIGNOR, Sparser, iPTMnet, phosphoELM; PMID 20642453, 22363216, 22952686, 23241358, 24351927, 24695735, 24904275, 25009464, 26824392, 27357661, 15634677, 17447891, 9516463, 9856983, 18973807, 19027715, 19152505, 19570025, 19740074, 19890007, 20696313, 20949042, 21603132, 8537411]
- ROCK2 (Rho-associated protein kinase 2) activates MSN [ACSN, HPRD, NCI-PID, PhosphoPoint, PhosphoSite, REACH, RLIMS-P, Sparser, Wang, dbPTM, iPTMnet, phosphoELM; PMID 10047517, 10970850, 12045227, 12778124, 12802084, 7579708, 8522586, 8527459, 9287351, 15634677, 19144319, 9456324, 9516463, 9856983, 16601072, 18493596, 21242007, 22479572, 19255442]
- ROCK1 (Rho-associated protein kinase 1) activates MSN [ACSN, Adhesome, HINT, HPRD, PhosphoPoint, PhosphoSite, REACH, SIGNOR, Wang, iPTMnet, phosphoELM; PMID 10047517, 10970850, 12045227, 12778124, 12802084, 7579708, 8522586, 8527459, 9287351, 9516463, 9856983, 15634677]
- PRKCQ (Protein kinase C theta type) activates MSN [HPRD, PhosphoNetworks, PhosphoPoint, PhosphoSite, REACH, SIGNOR, Wang, iPTMnet, phosphoELM; PMID 9516463, 9856983, 15634677, 17447891, 10480873, 16601072, 19027715, 21666723, 21725352, 34603794, 21546114]
- RHOA (Transforming protein RhoA) activates MSN [Adhesome, REACH, SIGNOR, iPTMnet; PMID 15659383, 10631797, 11867620, 35267019, 9856983]
- VCAM1 (Vascular cell adhesion protein 1) acts on MSN [CellTalkDB, Cellinker, HPRD, InnateDB, KEGG, LRdb, Lit-BM-17, Wang; PMID 12082081, 7884872, 19738201, 22623428, 23463506]
- GRK5 (G protein-coupled receptor kinase 5) acts on MSN [PhosphoSite, REACH, RLIMS-P, Sparser, iPTMnet; PMID 24755472, 26226012]
- SLC9A1 (Sodium/hydrogen exchanger 1) activates MSN [Adhesome, KEGG, Wang; PMID 10592173, 11163215]
- CDC42BPB (Serine/threonine-protein kinase MRCK beta) activates MSN [SIGNOR, iPTMnet; PMID 10947843]
- ICAM1 (Intercellular adhesion molecule 1) acts on MSN [Cellinker, HPRD, KEGG, Wang; PMID 12082081]
- PPM1A (Protein phosphatase 1A) acts on MSN [DEPOD, HPRD; PMID 10480873]
- PPM1B (Protein phosphatase 1B) acts on MSN [DEPOD, HPRD; PMID 10480873]
- STK10 (Serine/threonine-protein kinase 10) activates MSN [ELM, HPRD, PhosphoSite, SIGNOR, dbPTM, iPTMnet, phosphoELM; PMID 19255442]
- SYK (Tyrosine-protein kinase SYK) activates MSN [Adhesome, PhosphoPoint, Wang; PMID 12387735]
- Signalling regulators without a cited paper, each inhibits MSN: CAPN1, CAPN2 [Wang]
- Signalling regulators without a cited paper, each acts on MSN: CDC42BPA [iPTMnet]; GRK2, MAP3K8, PRKACA [HPRD, PhosphoSite, iPTMnet, phosphoELM]; MAP4K4 [PhosphoSite, iPTMnet]; PRKX, PRKY [HPRD, PhosphoSite, phosphoELM]; SLK [PhosphoSite]
- Signalling regulators without a cited paper, each activates MSN: PRKCA, PRKCD, PRKD1, YES1 [Wang]; PRKCE, SDC2 [KEGG, Wang]
- MYC (Myc proto-oncogene protein) represses transcription of MSN [DoRothEA-A, HTRI, HTRIdb, RegNetwork, TFactS, TRED, DoRothEA confidence A; PMID 11085504, 12695333]
- AR (Androgen receptor) regulates transcription of MSN [HTRIdb; PMID 20610535]
- hsa-miR-133a-3p targets the mRNA of MSN [miRTarBase; PMID 22266319]
- hsa-miR-200c targets the mRNA of MSN [miRTarBase; PMID 21501518]
- Phosphorylation at Thr66 by GRK5 [PhosphoSite, REACH, RLIMS-P, Sparser; PMID 24755472, 26226012]
- Dephosphorylation at Thr558 by PPM1A [DEPOD; PMID 10480873]; PPM1B [DEPOD; PMID 10480873]
- Phosphorylation at Thr558 by LRRK2 [HPRD, KEA, PhosphoSite, REACH, SIGNOR, Sparser, phosphoELM; PMID 15634677, 17447891, 9516463, 9856983, 18973807, 19027715, 19152505, 19570025, 19740074, 19890007, 20696313, 20949042, 21603132, 8537411]; ROCK2 [HPRD, KEA, NCI-PID, PhosphoSite, REACH, RLIMS-P, Sparser, dbPTM, phosphoELM; PMID 15634677, 19144319, 9456324, 9516463, 9856983, 16601072, 18493596, 21242007, 22479572, 19255442]; PRKCQ [HPRD, KEA, PhosphoNetworks, PhosphoSite, REACH, SIGNOR, phosphoELM; PMID 15634677, 17447891, 9516463, 9856983, 21546114]; RHOA [REACH, SIGNOR; PMID 10631797, 11867620, 35267019, 9856983]; ROCK1 [HPRD, KEA, PhosphoSite, REACH, SIGNOR, phosphoELM; PMID 15634677, 9516463, 9856983]; STK10 [HPRD, PhosphoSite, SIGNOR, dbPTM, phosphoELM; PMID 19255442]; CDC42BPB [SIGNOR; PMID 10947843]; PRKACA [HPRD, PhosphoSite, phosphoELM]; SLK [PhosphoSite]; GRK2 [HPRD, PhosphoSite, phosphoELM]; MAP3K8 [HPRD, PhosphoSite, phosphoELM]; MAP4K4 [PhosphoSite]; PRKX [HPRD, PhosphoSite, phosphoELM]; PRKY [HPRD, PhosphoSite, phosphoELM]
- Binding partners, no direction known: EZR [Adhesome, BioGRID, HINT, HPRD; PMID 15659383, 7579708, 8248180, 26496610, 29568061, 33961781, 35271311]; ICAM3 [HINT, HPRD, InnateDB; PMID 10733515, 11784723, 9298994]; MSN [BioGRID, HINT, HPRD; PMID 10847681, 37866628]; NF2 [Adhesome, Wang; PMID 10567424]; NHERF1 [HINT, HPRD, IntAct, KEGG, Lit-BM-17, SPIKE; PMID 15020681, 9430655, 17145710]; SELPLG [HINT, HPRD, InnateDB; PMID 10733515, 12115638, 12387735]; SPN [HINT, HPRD; PMID 9472040, 9616160]; TSC1 [HINT, HPRD; PMID 10806479, 12226091]

Intercellular roles and location: adhesion, cell adhesion, ecm, extracellular, intracellular, intracellular intercellular related, ligand, plasma membrane
NetPath pathways: Advanced glycation end-products (AGE/RAGE); Kit Receptor; Tumor necrosis factor (TNF) alpha